YybR/YdeP regulon
Bacillus clausii KSM-K16, RegPrecise 3

Biological process: Multidrug resistance
Regulator family: HxlR
Regulator locus tag: ABC0784
Regulog: YybR/YdeP - Bacillales
Regulator type: Transcription factor
Regulation mode: activator
Size: 2 genes in 2 operons
Method: comparative genomics reconstruction; positions are relative to the first gene's start codon

Regulated operons:
- ABC0785. Sites: CAGTTTCTTTTTATATACTA at -177 (score 4.9); TAGTTTCTTTTATTATACTA at -103 (score 5.6). Genes: ABC0785: Nitroreductase family protein.
- yybR. Site: TAGTATAATAAAAGAAACTA at -103 (score 5.6). Genes: yybR (ABC0784): Transcriptional regulator, HxlR family.
